methylhistaprodifen
Rattus norvegicus, Comparative Toxicogenomics Database, MeSH C118995

Methylhistaprodifen results in increased activity of protein:
- Hrh1 (PMID 21276809)

Methylhistaprodifen results in increased expression of protein:
- Ntf3 (PMID 21276809)

Interactions in context:
- [methylhistaprodifen co-treated with Idazoxan] inhibits the reaction [amitraz affects the expression of GAD2 mRNA] (PMID 26141220)
- methylhistaprodifen inhibits the reaction [amitraz affects the expression of GAD2 mRNA] (PMID 26141220)
- [methylhistaprodifen co-treated with Idazoxan] inhibits the reaction [amitraz results in increased expression of GLS mRNA] (PMID 26141220)
- methylhistaprodifen inhibits the reaction [amitraz results in increased expression of GLS mRNA] (PMID 26141220)
- 2-(2-amino-3-methoxyphenyl)-4H-1-benzopyran-4-one inhibits the reaction [methylhistaprodifen results in increased expression of NTF3 protein] (PMID 21276809)
- KN 62 inhibits the reaction [methylhistaprodifen results in increased expression of NTF3 protein] (PMID 21276809)
- [methylhistaprodifen co-treated with Dimaprit co-treated with imetit] results in increased expression of NTF3 protein (PMID 21276809)
- [methylhistaprodifen co-treated with Dimaprit] results in increased expression of NTF3 protein (PMID 21276809)
- Staurosporine inhibits the reaction [methylhistaprodifen results in increased expression of NTF3 protein] (PMID 21276809)
- Tetradecanoylphorbol Acetate inhibits the reaction [methylhistaprodifen results in increased expression of NTF3 protein] (PMID 21276809)

Effects on cell and tissue processes:
- [methylhistaprodifen co-treated with Idazoxan] inhibits the reaction [amitraz affects gamma-aminobutyric acid biosynthetic process], in Hippocampus, Neurons, Cells, Cultured (PMID 26141220)
- methylhistaprodifen inhibits the reaction [amitraz affects gamma-aminobutyric acid biosynthetic process], in Hippocampus, Neurons, Cells, Cultured (PMID 26141220)
- [methylhistaprodifen co-treated with Idazoxan] inhibits the reaction [amitraz affects L-glutamate biosynthetic process], in Hippocampus, Neurons, Cells, Cultured (PMID 26141220)
- methylhistaprodifen inhibits the reaction [amitraz affects L-glutamate biosynthetic process], in Hippocampus, Neurons, Cells, Cultured (PMID 26141220)
- [methylhistaprodifen co-treated with Idazoxan] inhibits the reaction [amitraz results in increased positive regulation of cell death], in Hippocampus, Neurons, Cells, Cultured (PMID 26141220)
- methylhistaprodifen inhibits the reaction [amitraz results in increased positive regulation of cell death], in Hippocampus, Neurons, Cells, Cultured (PMID 26141220)
- methylhistaprodifen inhibits the reaction [amitraz affects regulation of synaptic transmission, GABAergic], in Hippocampus, Neurons, Cells, Cultured (PMID 26141220)
- methylhistaprodifen inhibits the reaction [amitraz affects regulation of synaptic transmission, glutamatergic], in Hippocampus, Neurons, Cells, Cultured (PMID 26141220)
